Pathway figure: Symplified representation of pro-inflammatory mediators in Wobbler (Wr) mouse spinal cord
Paper: Insights into the Therapeutic Potential of Glucocorticoid Receptor Modulators for Neurodegenerative Diseases. Alejandro F. De Nicola, et al. Int J Mol Sci. 2020 Mar;21(6):2137. PMC7139912, F2
Possible Homo sapiens genes, matched automatically to the figure's text: HMGB1, IL18, IL16, TLR4, MYD88, NLRP3

Caption: Symplified representation of pro-inflammatory mediators in Wobbler (Wr) mouse spinal cord. The figure shows inflammatory pathways that are upregulated in Wr mice. Wr mice show increased expression of the high mobility group box 1 alarmin (HMGB1), a ligand of the toll-like receptor 4 (TLR4). The signaling pathway of TLR4 involves MyD88 (myeloid differentiation primary response 88), an adapter protein that activates nuclear translocation of the p65/p50 subunits of NFκB (nuclear factor kappa B). In Wr mice, the NFκB pathway activates and assembles the inflammasome (an intracellular multi-protein complex) and stimulates transcription of the inflammasome component NLRP3 (NLR family pyrin domain containing 3), and of the pro-interleukins 1β and 18. Both are converted by caspase 1 into mature IL-1β and IL18, which are secreted and stimulate microglial cells to further produce HMGB1, TNFα, IL-18, and IL-1β. The similar effect on caspase 1 is produced by TNFα binding to its cognate receptor TNFR1. The glucocorticoid receptor antagonist (GRA) CORT113176 shows inhibitory effects on HMGB1, TLR4, MyD88, p50/p65 subunits of NFκB, TNFα, TNFR1, and IL18. Quantitative aspects of CORT113176 effects are shown in . CORT113176 also reduces the density of microglia and astrocytes, cells of origin of the inflammatory mediators. In consequence, CORT113176 inhibits pro-inflammatory factors and their cells of origin in the Wr spinal cord. (Figure modified from Liu et al. []; data from Wr mice ± CORT113176 modified from Meyer et al. [,].)
